RTT109
Saccharomyces cerevisiae S288C, Gene Ontology annotations (SGD)

Regulator gene: S000003925, H3 histone acetyltransferase RTT109

Targets (1):
- RTT109 (Q07794), H3 histone acetyltransferase RTT109: target of protein-lysine-acetyltransferase activity, mutant phenotype, PMID 18707894
